Pathway figure: Targeting endoplasmic reticulum stress: an innovative therapeutic strategy for podocyte-related kidney diseases
Paper: Targeting endoplasmic reticulum stress: an innovative therapeutic strategy for podocyte-related kidney diseases. Jiao Lv, et al. J Transl Med. 2025;23(NA). PMC11752968, F2
Text mining of the figure suggests these Homo sapiens genes: ATF6, TRAF2, XBP1, ATF4

Caption: Three signaling pathways of the unfolded protein responseWhen misfolded or unfolded proteins accumulate in the ER, the molecular chaperone GRP78/BiP is displaced from the ER lumen, triggering the activation of three ERS sensors: IRE1α, PERK, and ATF6. This activation leads to downstream signaling pathways through phosphorylation:ATF6 Signaling Pathway: ATF6 signaling is initiated when ATF6 is cleaved by Site 1 protease and Site 2 protease in the Golgi apparatus. The cleaved subunit (p50ATF6) acts as a transcription factor, regulating the expression of genes involved in stress response and protein foldingIRE1α Pathway: Upon phosphorylation, IRE1α forms dimers. Phosphorylated IRE1α (p-IRE1α) induces the splicing of XBP1 mRNA, generating the transcription factor XBP1s. Once XBP1s enters the nucleus, it activates the transcription of CHOP. Additionally, p-IRE1α activates the JNK signaling pathway via TRAF2, which leads to the phosphorylation of JNK and the subsequent activation of Caspase-12-mediated apoptosis. Furthermore, p-IRE1α promotes the degradation of mRNA through the RIDD processPERK Pathway: PERK undergoes autophosphorylation, resulting in dimerization. Activated PERK then phosphorylates eukaryotic initiation factor 2α (eIF2α), which in turn enhances the translation of the transcription factor ATF4. ATF4 activates the transcription of CHOP, initiating a pro-apoptotic program and promoting cell apoptosis
